Reaction: a 1,2-diacyl-sn-glycero-3-phosphate (MNXM1364417) + H2O (WATER) = a fatty acid (MNXM1371144) + a 2-acyl-sn-glycerol 3-phosphate (MNXM729349)
Not balanced or not checked.
Compounds:
- a 1,2-diacyl-sn-glycero-3-phosphate (MNXM1364417; chebi:58608), C5H5O8P*2, charge -2, SMILES [*]C(=O)OC[C@H](COP(=O)([O-])[O-])OC([*])=O
- H2O (WATER; mnx:WATER), H2O, charge 0, SMILES [H]O[H]
- a fatty acid (MNXM1371144; chebi:28868), CO2*, charge -1, SMILES [*]C(=O)[O-]
- a 2-acyl-sn-glycerol 3-phosphate (MNXM729349; chebi:64982), C4H6O7P*, charge -2, SMILES [*]C(=O)O[C@H](CO)COP(=O)([O-])[O-]

The same reaction in each source database:
- Rhea: a 1,2-diacyl-sn-glycero-3-phosphate + H2O = a 2-acyl-sn-glycerol 3-phosphate + a fatty acid + H(+)

Names: phospholipid sn-1 acylhydrolase
EC numbers: 3.1.1.118 (phospholipid sn-1 acylhydrolase)
Source identifiers: Rhea 44648
MetaNetX MNXR168551
